13 reactions in ModelSEED biochemistry, ordered through shared intermediates.

1. O2 + (+)-Reticuline => H2O2 + H+ + (S)-Scoulerine
  (S)-Reticuline:oxygen oxidoreductase (methylene-bridge-forming), rxn02710; EC 1.21.3.3
2. S-Adenosyl-L-methionine + (S)-Scoulerine <=> S-Adenosyl-homocysteine + H+ + Isocorypalmine
  S-Adenosyl-L-methionine:(S)-scoclaurine 9-O-methyltransferase, rxn02713; EC 2.1.1.117
3. NADPH + O2 + H+ + Isocorypalmine => 2 H2O + NADP + (S)-Canadine
  (S)-tetrahydrocolumbamine, NADPH:oxygen oxidoreductase (methylenedioxy-bridge-forming), rxn03051; EC 1.14.21.5
4. S-Adenosyl-L-methionine + (S)-Canadine <=> S-Adenosyl-homocysteine + (S)-N-Methylcanadine
  S-adenosyl-L-methionine:(S)-canadine N-methyltransferase, rxn13993; EC 2.1.1.122
5. O2 + (S)-N-Methylcanadine + Reduced flavin <=> H2O + H+ + Flavin + (S)-1-hydroxy-N-methylcanadine
  unnamed reaction, rxn48380; EC 1.14.14.fj
6. O2 + Reduced flavin + (S)-1-hydroxy-N-methylcanadine <=> H2O + H+ + Flavin + (13S,14R)-1,13-dihydroxy-N-methylcanadine
  unnamed reaction, rxn47592; EC 1.14.14.fk
7. Acetyl-CoA + (13S,14R)-1,13-dihydroxy-N-methylcanadine <=> CoA + (13S,14R)-13-O-acetyl-1-hydroxy-N-methylcanadine
  unnamed reaction, rxn43677; EC 2.3.1.df
8. O2 + Reduced flavin + (13S,14R)-13-O-acetyl-1-hydroxy-N-methylcanadine <=> H2O + H+ + Flavin + (13S,14R)-13-O-acetyl-1,8-dihydroxy-N-methylcanadine
  unnamed reaction, rxn46133; EC 1.14.14.fl
9. (13S,14R)-13-O-acetyl-1,8-dihydroxy-N-methylcanadine <=> 3-O-acetyl-4'-O-demethylpapaveroxine
  unnamed reaction, rxn44387
10. S-Adenosyl-L-methionine + 3-O-acetyl-4'-O-demethylpapaveroxine <=> S-Adenosyl-homocysteine + H+ + 3-O-aceylpapaveroxine
  unnamed reaction, rxn44181; EC 2.1.1.gs
11. H2O + 3-O-aceylpapaveroxine => Acetate + H+ + narcotine hemiacetal
  unnamed reaction, rxn46455; EC 3.1.1.x
12. NAD + narcotine hemiacetal <=> NADH + 2 H+ + Noscapine
  unnamed reaction, rxn41067; EC 1.1.1.ee
13. O2 + Isocorypalmine + Reduced flavin <=> 2 H2O + H+ + (S)-Canadine + Flavin
  unnamed reaction, rxn41547; EC 1.14.19.68

The MetaCyc pathway above is noscapine biosynthesis.
Classes: Alkaloid Biosynthesis; Nitrogen-Containing Secondary Compound Biosynthesis; Secondary Metabolite Biosynthesis